Organism: Nicotiana glutinosa (Tobacco)

Member: Ornithine decarboxylase, chloroplastic, gene ODC, UniProt Q9FPK5, EC 4.1.1.17, 4.1.1.18
  L-lysine + H(+) = cadaverine + CO2 [RHEA:22352] PMID:11736657
  L-ornithine + H(+) = putrescine + CO2 [RHEA:22964] PMID:11736657
  Cofactors: pyridoxal 5'-phosphate
  Regulation: Repressed by alpha-difluoromethylornithine (DFMO), 5,5'-dithiobis-(2-nitrobenzoic acid) (DTNB) and salicylaldehyde.
  Location: Plastid, chloroplast
  Function: Involved in the biosynthesis of pyridine alkaloid natural products, leading mainly to the production of anabasine, anatabine, nicotine and nornicotine, effective deterrents against herbivores with antiparasitic and pesticide properties (neurotoxins); nornicotine serves as the precursor in the synthesis of the carcinogen compound N'-nitrosonornicotine (NNN) (By similarity). Catalyzes the first and rate-limiting step of polyamine biosynthesis that converts ornithine into putrescine, which is the precursor for the polyamines, spermidine and spermine (PubMed:11736657). Can also use, with a lower efficiency, L-lysine as substrate to produce cadaverine (PubMed:11736657). Polyamines are essential for cell proliferation and are implicated in cellular processes, ranging from DNA replication to apoptosis (By similarity).
  Evidence for the pathway: by similarity

Pathway: nicotine biosynthesis (alkaloid biosynthesis) in Nicotiana glutinosa (Tobacco).
